TM2 domain-containing protein 1
KEGG ortholog K28686
Symbol: TM2D1, bisc

[Genes in model organisms]
Homo sapiens (human): TM2D1
Drosophila melanogaster (fruit fly): bisc
